Curated chemical-gene interactions, Comparative Toxicogenomics Database
Organism: Oncorhynchus mykiss

Interactions in context:
- the compound binds to and results in increased activity of ESR1 protein (PMID 9460653)

Compound: Methyl Parathion (MeSH D008743)
